# C5x-C5x:N1x+*-*+N1x:C1z+O5x-C1z+O5x; N1a-N1x:*-C5x:C1b-C1x; N1x-N1a:C5x-*:C1y-C1c
KEGG reaction class RC03304 (atom-type changes at the reaction centre, the different atoms and the matched atoms)

[Substrate-product pairs]
Tabtoxin / Isotabtoxin
Tabtoxinine-beta-lactam / Tabtoxinine-delta-lactam

[Reactions]
Tabtoxinine-beta-lactam <=> Tabtoxinine-delta-lactam (R10894)
Tabtoxin <=> Isotabtoxin (R10895)

[Pathways]
Monobactam biosynthesis (rn00261)
